EC 1.1.1.34: hydroxymethylglutaryl-CoA reductase (NADPH) (BRENDA) (part 4 of 9)

Protein in Saccharomyces cerevisiae: studied in [Durr 1960, Madhosingh 1974, Gilbert 1981, Shearer 2004]; HMG1 (P12683) [Ohto 2009]; MZKI K86 [Vaupotic 2008]
Natural substrates and products in Saccharomyces cerevisiae: 3-hydroxy-3-methylglutaryl-CoA + NADPH => (R)-mevalonate + CoA + NADP+ [Durr 1960]; 3-hydroxy-3-methylglutaryl-CoA + NADPH -> (R)-mevalonate + CoA + NADP+ [Madhosingh 1974, Gilbert 1981]; enzyme undergoes endoplasmic reticulum-associated degradation which is physiologically regulated by sterol pathway signals, determination of structural features leading to modification and degradation by the quality control system of the endoplasmic reticulum, overview [Shearer 2004]; D-3-hydroxy-3-methylglutaryl-CoA + NADPH -> mevalonate + CoA + NADP+ [Vaupotic 2008]
Substrates and products in Saccharomyces cerevisiae: enzyme in the pathway for production of prenyl alcohols. Almost all Saccharomyces cerevisiae strains tend to produce mainly squalene and low amount of prenyl alcohols. Among these ATCC strains, relatively large amounts of prenyl alcohols in the cultures of two recombinants (ATCC201741 and ATCC 200027). Amounts are quite low compared to the case of ATCC 200589 recombinant. These differences possibly depend on the difference in the squalene synthase activity. If the enzyme activity is weaker in ATCC 200589, the activation of the pathways will result in the accumulation of (E,E)-farnesyl diphosphate, the substrate of the enzyme, and following production of (E,E)-farnesol through hydrolysis of (E,E)-farnesyl diphosphate. Recombinant AURGG101 derived from ATCC 200589 produces large amounts of prenyl alcohols. In particular, (E,E)-farnesol in AURGG101 reaches 35.6 mg/l, which is approximately 4fold higher than that in ATCC 200589. HMG1 expression in strain ATCC 200589 increases the production of squalene, (E)-nerolidol, (E,E)-farnesol, and (E,E,E)-geranylgeraniol, whereas that in ATCC 76625 causes high squalene production, low production of (E,E)-farnesol and (E,E,E)-geranylgeraniol, and no (E)-nerolidol production [Ohto 2009]
Cofactors in Saccharomyces cerevisiae: NADPH [Durr 1960, Madhosingh 1974, Gilbert 1981]
Metals and ions in Saccharomyces cerevisiae: NaCl (specific HMGR activity is responsive to changes in NaCl concentrations. Minimal activity under optimal conditions and an increase in HMGR activities and protein levels under hyposaline and hypersaline conditions. HMGR activity is crucial for halotolerance as well as for the changes in protein prenylation in response to changing salinity) [Vaupotic 2008]
Inhibitors (-) in Saccharomyces cerevisiae: CoASH [Durr 1960]; p-hydroxymercuribenzoate (3.7 mM, complete inhibition) [Durr 1960]; 3-hydroxy-3-methylglutaryl-CoA (0.05 mM) [Gilbert 1981]; CoA disulfide (no inactivation in presence of NADPH 1 mM, or HMG-CoA 0.5 mM) [Gilbert 1981]; CoASH (0.05 mM) [Gilbert 1981]; DTNB [Gilbert 1981]; glutathione [Gilbert 1981]; cycloheximide [Shearer 2004]
Specific activity in Saccharomyces cerevisiae: 0.0035 µmol/min/mg [Durr 1960]
Localisation in Saccharomyces cerevisiae: cytosol [Madhosingh 1974]; endoplasmic reticulum [Shearer 2004]; membrane [Shearer 2004]; microsome [Shearer 2004]; enzyme undergoes endoplasmic reticulum-associated degradation which is physiologically regulated by sterol pathway signals [Shearer 2004]
Stability in Saccharomyces cerevisiae: glycerol strongly stabilizes the enzyme, stabilization against endoplasmic reticulum-associated degradation [Shearer 2004]
Organic solvents in Saccharomyces cerevisiae: dithiothreitol (10 mM at pH 7 reverses CoA disulfide inactivation of enzyme) [Gilbert 1981]
Cloning in Saccharomyces cerevisiae: expression of c-myc-tagged enzyme from plasmid in yeast, expression as GFP-fusion protein [Shearer 2004]; the HMG1-overexpressing episome (pRS434GAP-HMG1) introduced into 36 type strains purchased from ATCC, and yeast recombinant AURGG101 [Ohto 2009]
Purification in Saccharomyces cerevisiae: partially, preparation of microsomes and solubilization by trypsin [Shearer 2004]
Application in Saccharomyces cerevisiae: biotechnology (overexpression of HMG1 is the most effective among all other genes in both hosts Saccharomyces cerevisiae ATCC 200589 and ATCC 76625 for prenyl alcohol production) [Ohto 2009]
Names used in Saccharomyces cerevisiae: 3-hydroxy-3-methylglutaryl CoA reductase [Shearer 2004]; Hmg2p [Shearer 2004]; HMG-CoA reductase [Ohto 2009, Vaupotic 2008]; HMG1 [Ohto 2009]; HMGR [Vaupotic 2008]

Protein in Sus scrofa: HMGCR (Q1W675) [Chen 2012]
Natural substrates and products in Sus scrofa: (S)-3-hydroxy-3-methylglutaryl-CoA + 2 NADPH + 2 H+ -> (R)-mevalonate + CoA + 2 NADP+ [Chen 2012]
Cofactors in Sus scrofa: NADPH [Chen 2012]
Function in Sus scrofa: structure-function analysis, overview. Identification of three characteristic sites of hydroxymethylglutaryl-CoA reductase [Chen 2012]; physiological function (rate-limiting enzyme for cholesterol synthesis, regulated via a negative feedback mechanism through sterols and non-sterol metabolites derived from mevalonate) [Chen 2012]
Source tissue in Sus scrofa: adipose tissue (subcutaneous, high expression level) [Chen 2012]; bladder (high expression level) [Chen 2012]; cerebrum (low expression level) [Chen 2012]; heart (high expression level) [Chen 2012]; kidney (high expression level) [Chen 2012]; large intestine (medium expression level) [Chen 2012]; liver (high expression level) [Chen 2012]; lung (medium expression level) [Chen 2012]; ovary (low expression level) [Chen 2012]; skeletal muscle (longissimus, low expression level) [Chen 2012]; small intestine (low expression level) [Chen 2012]; spinal cord (low expression level) [Chen 2012]; spleen (low expression level) [Chen 2012]; stomach (low expression level) [Chen 2012]; uterus (medium expression level) [Chen 2012]
Post-translational modification in Sus scrofa: glycoprotein (identification of five N-glycosylation sites) [Chen 2012]; lipoprotein (identification of nineteen N-myristoylation sites and three characteristic sites) [Chen 2012]; phosphoprotein (identification of a cAMP-and cGMP-dependent protein kinase phosphorylation site, thirteen Protein kinase C phosphorylation sites, and eleven Casein kinase II phosphorylation sites) [Chen 2012]
Variants in Sus scrofa: L498I (the naturally occuring mutation T1564C creates a c-Rel binding site) [Chen 2012]; M430T (naturally occuring mutation T1392C) [Chen 2012]; identification of five single nucleotide polymorphisms, three of them are synonymous mutations and the other two are missense mutations, the naturally occuring mutation T1541C causes a deletion of a CdxA element and a C/EBP binding site and created a c-Ets-binding site, and naturally occuring mutation G973T in exon 9, which is a synonymous mutation [Chen 2012]
Subunits in Sus scrofa: x * 97150, sequence calculation [Chen 2012]
Molecular weight in Sus scrofa: 97150 Da (x * 97150, sequence calculation) [Chen 2012]
pI in Sus scrofa: 6.14 (sequence calculation) [Chen 2012]
Cloning in Sus scrofa: DNA and amino acid sequence determination and analysis, sequence comparisons, RT-PCR and real-time PCR expression analysis [Chen 2012]
Names used in Sus scrofa: 3-hydroxy-3-methylglutaryl-coenzyme A reductase [Chen 2012]; HMGR [Chen 2012]

Protein in Leishmania donovani: I7CKJ5 [Dinesh 2014]
Natural substrates and products in Leishmania donovani: (R)-mevalonate + CoA + 2 NADP+ <=> (S)-3-hydroxy-3-methylglutaryl-CoA + 2 NADPH + 2 H+ [Dinesh 2014]
Substrates and products in Leishmania donovani: (R,S)-3-hydroxy-3-methylglutaryl-CoA + 2 NADPH + 2 H+ <=> (R)-mevalonate + CoA + 2 NADP+ [Dinesh 2014]
Cofactors in Leishmania donovani: NADP+ [Dinesh 2014]; NADPH (dependent on) [Dinesh 2014]
Inhibitors (-) in Leishmania donovani: atorvastatin (inhibits the cell growth as well as the activity of recombinant enzyme, 315.5 nM are enough to cause 50% recombinant LdHMGR enzyme inhibition, 93.2% inhibition at 0.001 mM) [Dinesh 2014]; exogenous supplementation of ergosterol in case of atorvastatin and resveratrol treated cells causes complete reversal of growth inhibition whereas simvastatin is ergosterol refractory [Dinesh 2014]; resveratrol (inhibits the cell growth as well as the activity of recombinant enzyme. Resveratrol shows antitrypanosomal activity with an IC50 value of 0.00013 mM and moderate antipromastigote activity against Leishmania major with IC50 value: 0.153 mM) [Dinesh 2014]; simvastatin (inhibits the cell growth as well as the activity of recombinant enzyme, 63% inhibition at 0.1 mM) [Dinesh 2014]
IC50 in Leishmania donovani: 0.0194 mM for atorvastatin (pH 7.2, 37°C) [Dinesh 2014]; 0.0732 mM for simvastatin (pH 7.2, 37°C) [Dinesh 2014]
KM in Leishmania donovani: kinetic analysis [Dinesh 2014]; 0.0357 mM for (R,S)-3-hydroxy-3-methylglutaryl-CoA (pH 7.2, 37°C) [Dinesh 2014]; 0.07 mM for NADPH (pH 7.2, 37°C) [Dinesh 2014]
Function in Leishmania donovani: metabolism (rate limiting enzyme of the ergosterol biosynthetic pathway) [Dinesh 2014]
Source tissue in Leishmania donovani: cell culture [Dinesh 2014]; promastigote [Dinesh 2014]
Subunits in Leishmania donovani: x * 45000, sequence calculation [Dinesh 2014]; the secondary structure of LdHMGR confirms the presence of 25.7% alpha helicity [Dinesh 2014]
Molecular weight in Leishmania donovani: 45000 Da [Dinesh 2014]
pH optimum in Leishmania donovani: 7.2 [Dinesh 2014]
pH range in Leishmania donovani: 5.5-10 (19% of maximal activity at pH 5.5 and 29% at pH 10.0) [Dinesh 2014]
Temperature optimum in Leishmania donovani: 37 °C [Dinesh 2014]
Temperature range in Leishmania donovani: 15-55 °C (19% of maximal activity at 15°C and 29% at 55°C) [Dinesh 2014]
pI in Leishmania donovani: 7.4 (sequence calculation) [Dinesh 2014]
Thermal stability in Leishmania donovani: 90 °C (the enzyme retains 60% helical structure) [Dinesh 2014]
Cloning in Leishmania donovani: gene HMGR, DNA and amino acid sequence determination and analysis, sequence comparisons, recombinant expression of His-tagged enzyme in Escherichia coli strain BL21(DE3) [Dinesh 2014]
Purification in Leishmania donovani: recombinant His-tagged enzyme from Escherichia coli strain BL21(DE3) by nickel affinity chromatography [Dinesh 2014]
Names used in Leishmania donovani: 3-hydroxy-3-methylglutaryl coenzyme A reductase [Dinesh 2014]; HMG-CoA reductase [Dinesh 2014]; HMGR [Dinesh 2014]

Protein in Trypanosoma cruzi: Schizotrypanum [Concepcion 1998]; studied in [Hurtado-Guerrrero 2002]
Natural substrates and products in Trypanosoma cruzi: 3-hydroxy-3-methylglutaryl-CoA + NADPH -> (R)-mevalonate + CoA + NADP+ [Concepcion 1998]; (S)-3-hydroxy-3-methylglutaryl-CoA + 2 NADPH + 2 H+ <=> (R)-mevalonate + CoA + 2 NADP+ [Hurtado-Guerrrero 2002]
Substrates and products in Trypanosoma cruzi: (S)-3-hydroxy-3-methylglutaryl-CoA + 2 NADPH + 2 H+ <=> (R)-mevalonate + CoA + 2 NADP+ (the reduction of 3-hydroxy-3-methylglutaryl-CoA is preferred over oxidation of mevalonate) [Hurtado-Guerrrero 2002]
Cofactors in Trypanosoma cruzi: NADPH [Concepcion 1998, Hurtado-Guerrrero 2002]
Inhibitors (-) in Trypanosoma cruzi: lovastatin (competitive inhibitor for HMG-CoA binding site and noncompetitive inhibitor for NADPH binding site) [Concepcion 1998]; cerivastatin (biphasic inhibition mechanism, slow, tight-binding type of inhibitor) [Hurtado-Guerrrero 2002]; fluvastatin (competitive) [Hurtado-Guerrrero 2002]
Ki in Trypanosoma cruzi: 0.027 mM for fluvastatin (pH 6.8, 25°C, versus (S)-3-hydroxy-3-methylglutaryl-CoA) [Hurtado-Guerrrero 2002]
KM in Trypanosoma cruzi: 0.028 mM for 3-hydroxy-3-methylglutaryl-CoA [Concepcion 1998]; 0.037 mM for NADPH [Concepcion 1998]; kinetic analysis [Hurtado-Guerrrero 2002]; 0.013 mM for (S)-3-hydroxy-3-methylglutaryl-CoA (pH 6.8, 25°C) [Hurtado-Guerrrero 2002]; 0.043 mM for NADPH (pH 6.8, 25°C) [Hurtado-Guerrrero 2002]; 0.074 mM for CoA (pH 8.3, 25°C) [Hurtado-Guerrrero 2002]; 0.22 mM for NADP+ (pH 8.3, 25°C) [Hurtado-Guerrrero 2002]; 0.252 mM for (R)-mevalonate (pH 8.3, 25°C) [Hurtado-Guerrrero 2002]
Specific activity in Trypanosoma cruzi: 0.0164 µmol/min/mg [Concepcion 1998]; 28 µmol/min/mg (purified recombinant enzyme) [Hurtado-Guerrrero 2002]
Localisation in Trypanosoma cruzi: cytosol [Concepcion 1998]; glycosome [Concepcion 1998]
Subunits in Trypanosoma cruzi: tetramer [Hurtado-Guerrrero 2002]
pH optimum in Trypanosoma cruzi: 5.7-6.3 (reduction of (S)-3-hydroxy-3-methylglutaryl-CoA) [Hurtado-Guerrrero 2002]; 8.7-9.6 (oxidation of (R)-mevalonate) [Hurtado-Guerrrero 2002]
Temperature optimum in Trypanosoma cruzi: 25 °C (assay at) [Hurtado-Guerrrero 2002]
Cloning in Trypanosoma cruzi: expression in Escherichia coli strain BL21(DE3) as soluble protein [Hurtado-Guerrrero 2002]
Purification in Trypanosoma cruzi: 3.8fold, recombinant enzyme from Escherichia coli [Hurtado-Guerrrero 2002]
Names used in Trypanosoma cruzi: 3-hydroxy-3-methylglutaryl CoA reductase [Hurtado-Guerrrero 2002]; HMGR [Hurtado-Guerrrero 2002]

Protein in Ipomoea batatas: cv. Norin 1 [Kondo 2003]; studied in [Campos 2014]
Natural substrates and products in Ipomoea batatas: (S)-3-hydroxy-3-methylglutaryl-CoA + 2 NADPH + 2 H+ <=> (R)-mevalonate + CoA + 2 NADP+ [Kondo 2003, Campos 2014]; (R)-mevalonate + CoA + 2 NADP+ <=> (S)-3-hydroxy-3-methylglutaryl-CoA + 2 NADPH + 2 H+ [Campos 2014]
Substrates and products in Ipomoea batatas: assay method development: the eukaryotic enzyme HMGR catalyzes the stereospecific NADPH-dependent reductive deacylation of (3S)-HMG-CoA to (3R)-mevalonic acid. The HMGR assay reaction product is subsequently converted to mevalonolactone by heating in acid medium. The heat treatment also hydrolyses (S)-3-hydroxy-3-methylglutaryl-CoA to free hydroxy-3-methylglutaric acid and CoASH, analysis by TLC [Campos 2014]
Cofactors in Ipomoea batatas: NADP+ [Campos 2014]; NADPH [Campos 2014]
Metals and ions in Ipomoea batatas: Hg2+ (induces the enzyme in cut roots treated with HgCl2) [Kondo 2003]; Ca2+ (activates) [Campos 2014]
Activators (+) in Ipomoea batatas: 4fold enzyme induction by root cutting within 2 h, and strong induction by infection with Phytophtora infestans, maximal 66fold after 2 h, induction mechanism [Kondo 2003]; DTT [Campos 2014]; EDTA (increases the apparent HMGR activity in sweet potato extracts) [Campos 2014]
Function in Ipomoea batatas: evolution (not only the sequence of the catalytic domain of enzyme HMGR but also its quaternary structure is conserved in high eukaryotes. HMGR is encoded by a multigene family) [Campos 2014]; metabolism (HMG-CoA reductase (HMGR) catalyzes the first committed step of the mevalonate pathway for isoprenoid biosynthesis, consisting in the NADPH-mediated reductive deacylation of HMG-CoA to mevalonic acid. The enzyme exerts a key regulatory role on the flux of the mevalonate pathway in all eukaryotes) [Campos 2014]; physiological function (in plants, the enzyme is critical not only for normal growth and development but also for the adaptation to diverse challenging conditions. Plant HMGR is controlled at transcriptional and posttranslational levels in response to many developmental and environmental signals such as phytohormones, calcium, calmodulin, light, wounding, elicitor treatment, and pathogen attack. Protein degradation, inhibition, or activation by calcium, and phosphorylation at a conserved site of the catalytic domain are mechanisms by which plant HMGR is posttranslationally modulated) [Campos 2014]
Localisation in Ipomoea batatas: microsome [Kondo 2003]; endoplasmic reticulum membrane [Campos 2014]
Source tissue in Ipomoea batatas: root [Kondo 2003, Campos 2014]
Post-translational modification in Ipomoea batatas: phosphoprotein (regulation of the plant enzyme by phosphorylation/dephosphorylation) [Kondo 2003]; protein degradation, inhibition, or activation by calcium, and phosphorylation at a conserved site of the catalytic domain are mechanisms by which plant enzyme HMGR is posttranslationally modulated [Campos 2014]; phosphoprotein (phosphorylation at a conserved site of the catalytic domain of enzyme HMGR) [Campos 2014]
Subunits in Ipomoea batatas: x * 63000-70000 [Campos 2014]
pH optimum in Ipomoea batatas: 7.5 (assay at) [Kondo 2003]; 7.2 (assay at) [Campos 2014]
Temperature optimum in Ipomoea batatas: 30 °C (assay at) [Kondo 2003]; 37 °C (assay at) [Campos 2014]
Oxidation stability in Ipomoea batatas: the catalytic activity of plant HMGR depends on free thiol groups and a reducing agent is used to protect their reduced state. DTT is better than 2-mercaptoethanol or glutathione for this purpose [Campos 2014]
Names used in Ipomoea batatas: 3-hydroxy-3-methylglutaryl-CoA reductase [Kondo 2003]; HMGR [Kondo 2003, Campos 2014]; 3-hydroxy-3-methylglutaryl CoA reductase [Campos 2014]

Protein in Solanum tuberosum: cv. Irish Cobbler [Kondo 2003]; studied in [Campos 2014]
Natural substrates and products in Solanum tuberosum: (S)-3-hydroxy-3-methylglutaryl-CoA + 2 NADPH + 2 H+ <=> (R)-mevalonate + CoA + 2 NADP+ [Kondo 2003, Campos 2014]; (R)-mevalonate + CoA + 2 NADP+ <=> (S)-3-hydroxy-3-methylglutaryl-CoA + 2 NADPH + 2 H+ [Campos 2014]
Substrates and products in Solanum tuberosum: assay method development: the eukaryotic enzyme HMGR catalyzes the stereospecific NADPH-dependent reductive deacylation of (3S)-HMG-CoA to (3R)-mevalonic acid. The HMGR assay reaction product is subsequently converted to mevalonolactone by heating in acid medium. The heat treatment also hydrolyses (S)-3-hydroxy-3-methylglutaryl-CoA to free hydroxy-3-methylglutaric acid and CoASH, analysis by TLC [Campos 2014]
Cofactors in Solanum tuberosum: NADPH [Kondo 2003, Campos 2014]; NADP+ [Campos 2014]
Metals and ions in Solanum tuberosum: Ca2+ (activates) [Campos 2014]
Activators (+) in Solanum tuberosum: about 40fold enzyme induction by root cutting within 14 h, and about 875fold induction by infection with Phytophtora infestans after 22 h, induction mechanism [Kondo 2003]; DTT [Campos 2014]
Specific activity in Solanum tuberosum: 7800 µmol/min/mg (purified enzyme) [Kondo 2003]
Function in Solanum tuberosum: evolution (not only the sequence of the catalytic domain of enzyme HMGR but also its quaternary structure is conserved in high eukaryotes. HMGR is encoded by a multigene family) [Campos 2014]; metabolism (HMG-CoA reductase (HMGR) catalyzes the first committed step of the mevalonate pathway for isoprenoid biosynthesis, consisting in the NADPH-mediated reductive deacylation of HMG-CoA to mevalonic acid. The enzyme exerts a key regulatory role on the flux of the mevalonate pathway in all eukaryotes) [Campos 2014]; physiological function (in plants, the enzyme is critical not only for normal growth and development but also for the adaptation to diverse challenging conditions. Plant HMGR is controlled at transcriptional and posttranslational levels in response to many developmental and environmental signals such as phytohormones, calcium, calmodulin, light, wounding, elicitor treatment, and pathogen attack. Protein degradation, inhibition, or activation by calcium, and phosphorylation at a conserved site of the catalytic domain are mechanisms by which plant HMGR is posttranslationally modulated) [Campos 2014]
Localisation in Solanum tuberosum: microsome [Kondo 2003]; endoplasmic reticulum membrane [Campos 2014]
Source tissue in Solanum tuberosum: tuber [Kondo 2003, Campos 2014]
Post-translational modification in Solanum tuberosum: phosphoprotein (regulation of the plant enzyme by phosphorylation/dephosphorylation) [Kondo 2003]; protein degradation, inhibition, or activation by calcium, and phosphorylation at a conserved site of the catalytic domain are mechanisms by which plant enzyme HMGR is posttranslationally modulated [Campos 2014]; phosphoprotein (phosphorylation at a conserved site of the catalytic domain of enzyme HMGR) [Campos 2014]
Subunits in Solanum tuberosum: x * 63000-70000 [Campos 2014]
pH optimum in Solanum tuberosum: 7.5 (assay at) [Kondo 2003]; 7.2 (assay at) [Campos 2014]
Temperature optimum in Solanum tuberosum: 30 °C (assay at) [Kondo 2003]; 37 °C (assay at) [Campos 2014]
Oxidation stability in Solanum tuberosum: the catalytic activity of plant HMGR depends on free thiol groups and a reducing agent is used to protect their reduced state. DTT is better than 2-mercaptoethanol or glutathione for this purpose [Campos 2014]
Purification in Solanum tuberosum: 4380fold to homogeneity from microsomes by solubilization with trypsin, and affinity chromatography on 2',5'-ADP-resin and HMG-CoA-hexane resin [Kondo 2003]
Names used in Solanum tuberosum: 3-hydroxy-3-methylglutaryl-CoA reductase [Kondo 2003]; HMGR [Kondo 2003, Campos 2014]; 3-hydroxy-3-methylglutaryl CoA reductase [Campos 2014]

Protein in Pisum sativum: studied in [Sipat 1982, Campos 2014]
Natural substrates and products in Pisum sativum: 3-hydroxy-3-methylglutaryl-CoA + NADPH -> (R)-mevalonate + CoA + NADP+ [Sipat 1982]; (R)-mevalonate + CoA + 2 NADP+ <=> (S)-3-hydroxy-3-methylglutaryl-CoA + 2 NADPH + 2 H+ [Campos 2014]; (S)-3-hydroxy-3-methylglutaryl-CoA + 2 NADPH + 2 H+ <=> (R)-mevalonate + CoA + 2 NADP+ [Campos 2014]
Substrates and products in Pisum sativum: assay method development: the eukaryotic enzyme HMGR catalyzes the stereospecific NADPH-dependent reductive deacylation of (3S)-HMG-CoA to (3R)-mevalonic acid. The HMGR assay reaction product is subsequently converted to mevalonolactone by heating in acid medium. The heat treatment also hydrolyses (S)-3-hydroxy-3-methylglutaryl-CoA to free hydroxy-3-methylglutaric acid and CoASH, analysis by TLC [Campos 2014]
Cofactors in Pisum sativum: NADPH [Sipat 1982, Campos 2014]; NADP+ [Campos 2014]
Metals and ions in Pisum sativum: Ca2+ (activates) [Campos 2014]
Activators (+) in Pisum sativum: DTT [Campos 2014]
Inhibitors (-) in Pisum sativum: CoASH [Sipat 1982]; Hydroxymethylglutarate [Sipat 1982]
Function in Pisum sativum: evolution (not only the sequence of the catalytic domain of enzyme HMGR but also its quaternary structure is conserved in high eukaryotes. HMGR is encoded by a multigene family) [Campos 2014]; metabolism (HMG-CoA reductase (HMGR) catalyzes the first committed step of the mevalonate pathway for isoprenoid biosynthesis, consisting in the NADPH-mediated reductive deacylation of HMG-CoA to mevalonic acid. The enzyme exerts a key regulatory role on the flux of the mevalonate pathway in all eukaryotes) [Campos 2014]; physiological function (in plants, the enzyme is critical not only for normal growth and development but also for the adaptation to diverse challenging conditions. Plant HMGR is controlled at transcriptional and posttranslational levels in response to many developmental and environmental signals such as phytohormones, calcium, calmodulin, light, wounding, elicitor treatment, and pathogen attack. Protein degradation, inhibition, or activation by calcium, and phosphorylation at a conserved site of the catalytic domain are mechanisms by which plant HMGR is posttranslationally modulated) [Campos 2014]
Localisation in Pisum sativum: endoplasmic reticulum [Sipat 1982]; endoplasmic reticulum membrane [Campos 2014]
Source tissue in Pisum sativum: seedling (etiolated and green seedlings) [Campos 2014]
Post-translational modification in Pisum sativum: protein degradation, inhibition, or activation by calcium, and phosphorylation at a conserved site of the catalytic domain are mechanisms by which plant enzyme HMGR is posttranslationally modulated [Campos 2014]; phosphoprotein (phosphorylation at a conserved site of the catalytic domain of enzyme HMGR) [Campos 2014]
Subunits in Pisum sativum: x * 63000-70000 [Campos 2014]
pH optimum in Pisum sativum: 6.8 [Sipat 1982]; two pH optima are found, corresponding to HMGR from the heavy or the light fractions: pH 7.9 and pH 6.9, respectively [Campos 2014]; 6.9 [Campos 2014]; 7.9 [Campos 2014]
Temperature optimum in Pisum sativum: 37 °C (assay at) [Campos 2014]
Stability in Pisum sativum: presence of reduced thiol compounds is important for enzyme stability [Sipat 1982]
Oxidation stability in Pisum sativum: the catalytic activity of plant HMGR depends on free thiol groups and a reducing agent is used to protect their reduced state. DTT is better than 2-mercaptoethanol or glutathione for this purpose [Campos 2014]
Names used in Pisum sativum: 3-hydroxy-3-methylglutaryl CoA reductase [Campos 2014]; HMGR [Campos 2014]

Protein in Malus domestica: studied in [Campos 2014, Zhang 2020]
Natural substrates and products in Malus domestica: (R)-mevalonate + CoA + 2 NADP+ <=> (S)-3-hydroxy-3-methylglutaryl-CoA + 2 NADPH + 2 H+ [Campos 2014]; (S)-3-hydroxy-3-methylglutaryl-CoA + 2 NADPH + 2 H+ <=> (R)-mevalonate + CoA + 2 NADP+ [Campos 2014]; (S)-3-hydroxy-3-methylglutaryl-CoA + 2 NADPH + 2 H+ -> (R)-mevalonate + CoA + 2 NADP+ [Zhang 2020]
Substrates and products in Malus domestica: assay method development: the eukaryotic enzyme HMGR catalyzes the stereospecific NADPH-dependent reductive deacylation of (3S)-HMG-CoA to (3R)-mevalonic acid. The HMGR assay reaction product is subsequently converted to mevalonolactone by heating in acid medium. The heat treatment also hydrolyses (S)-3-hydroxy-3-methylglutaryl-CoA to free hydroxy-3-methylglutaric acid and CoASH, analysis by TLC [Campos 2014]
Cofactors in Malus domestica: NADP+ [Campos 2014]; NADPH [Campos 2014]
Metals and ions in Malus domestica: Ca2+ (activates) [Campos 2014]
Activators (+) in Malus domestica: DTT [Campos 2014]
Function in Malus domestica: evolution (not only the sequence of the catalytic domain of enzyme HMGR but also its quaternary structure is conserved in high eukaryotes. HMGR is encoded by a multigene family) [Campos 2014]; metabolism (HMG-CoA reductase (HMGR) catalyzes the first committed step of the mevalonate pathway for isoprenoid biosynthesis, consisting in the NADPH-mediated reductive deacylation of HMG-CoA to mevalonic acid. The enzyme exerts a key regulatory role on the flux of the mevalonate pathway in all eukaryotes) [Campos 2014]; physiological function (in plants, the enzyme is critical not only for normal growth and development but also for the adaptation to diverse challenging conditions. Plant HMGR is controlled at transcriptional and posttranslational levels in response to many developmental and environmental signals such as phytohormones, calcium, calmodulin, light, wounding, elicitor treatment, and pathogen attack. Protein degradation, inhibition, or activation by calcium, and phosphorylation at a conserved site of the catalytic domain are mechanisms by which plant HMGR is posttranslationally modulated) [Campos 2014]; physiological function (overexpression of isoform HMGR5 enhances tolerance to oxidative stress by maintaining photosynthesis and scavenging reactive oxygen species in transgenic Arabidopsis thaliana) [Zhang 2020]
Expression in Malus domestica: up-regulated (after oxidative stress treatment with 0.1 mM methyl viologen, the expression level of isoform HMGR5 is up-regulated significantly at 24 h) [Zhang 2020]
Localisation in Malus domestica: endoplasmic reticulum membrane [Campos 2014]
Source tissue in Malus domestica: exocarp [Campos 2014]; leaf [Zhang 2020]
Post-translational modification in Malus domestica: protein degradation, inhibition, or activation by calcium, and phosphorylation at a conserved site of the catalytic domain are mechanisms by which plant enzyme HMGR is posttranslationally modulated [Campos 2014]; phosphoprotein (phosphorylation at a conserved site of the catalytic domain of enzyme HMGR) [Campos 2014]
Subunits in Malus domestica: x * 63000-70000 [Campos 2014]
pH optimum in Malus domestica: 7.2 (assay at) [Campos 2014]
Temperature optimum in Malus domestica: 37 °C (assay at) [Campos 2014]
Oxidation stability in Malus domestica: the catalytic activity of plant HMGR depends on free thiol groups and a reducing agent is used to protect their reduced state. DTT is better than 2-mercaptoethanol or glutathione for this purpose [Campos 2014]
Cloning in Malus domestica: expressed in Arabidosis thaliana [Zhang 2020]
Names used in Malus domestica: 3-hydroxy-3-methylglutaryl CoA reductase [Campos 2014]; HMGR [Campos 2014]; 3-hydroxy-3-methylglutaryl-coenzyme A reductase 5 [Zhang 2020]; HMGR5 [Zhang 2020]

Protein in Homarus americanus: HMGR2 (Q7YT62), HMGR1 (Q7YT63) (HMGR2 (Q7YT62): lobster, 2 enzyme forms: a soluble and a membrane-bound enzyme; HMGR1 (Q7YT63): lobster, 2 enzyme forms: a soluble isozyme HMGR1 and a membrane-bound isozyme HMGR2) [Li 2004]
Substrates and products in Homarus americanus: (S)-3-hydroxy-3-methylglutaryl-CoA + 2 NADPH + 2 H+ <=> (R)-mevalonate + CoA + 2 NADP+ [Li 2004]
Inhibitors (-) in Homarus americanus: lovastatin [Li 2004]; mevalonic acid [Li 2004]; no inhibition by farnesoate and farnesoic acid [Li 2004]
Ki in Homarus americanus: 0.00000045 mM for lovastatin (pH 7.4, recombinant isozyme HMGR1) [Li 2004]; 0.081 mM for mevalonic acid (pH 7.4, recombinant isozyme HMGR1) [Li 2004]
Specific activity in Homarus americanus: 0.0006 µmol/min/mg (about, native cells) [Li 2004]; 60 µmol/min/mg (recombinant Sf9 cells) [Li 2004]
Localisation in Homarus americanus: membrane (bound, isozyme HMGR2, about 25% of total enzyme content) [Li 2004]; soluble (isozyme HMGR1, about 75% of total enzyme content) [Li 2004]
Source tissue in Homarus americanus: mandibular organ [Li 2004]; very low content in other tissues, higher enzyme activity in male organisms than in female, tissue distribution overview [Li 2004]
Post-translational modification in Homarus americanus: the isozyme is not regulated by phosphorylation [Li 2004]; the isozyme is probably not regulated by phosphorylation [Li 2004]
Subunits in Homarus americanus: oligomer (1 x 69000, recombinant His-tagged isozyme HMGR1, SDS-PAGE) [Li 2004]
Molecular weight in Homarus americanus: 72000 Da [Li 2004]; 140000 Da (isozyme HMGR1, minor peak, gel filtration) [Li 2004]; 540000 Da (isozyme HMGR1, major peak, gel filtration) [Li 2004]
pH optimum in Homarus americanus: 7.4 (assay at) [Li 2004]
Cloning in Homarus americanus: isozyme HMGR1, DNA and amino acid sequence determination and analysis, functional expression in Spodoptera frugiperda Sf9 cells via baculovirus infection system as His-tagged enzyme [Li 2004]; isozyme HMGR2, DNA and amino acid sequence determination and analysis [Li 2004]
Purification in Homarus americanus: native soluble isozyme HMGR1 from mandibular organ by ultracentrifugation, anion exchange chromatography, ultrafiltration and gel filtration, recombinant enzyme from Sf9 insect cells by nickel affinity chromatography [Li 2004]
Names used in Homarus americanus: 3-hydroxy-3-methylglutaryl CoA reductase [Li 2004]; HMGR [Li 2004]; HMGR1 [Li 2004]; HMGR2 [Li 2004]

References:
[Durr 1960] Durr, I.F.; Rudney, H. The reduction of beta-hydroxy-beta-methylglutaryl coenzyme A to mevalonic acid (1960), J. Biol. Chem., 235, 2572-2578.
[Madhosingh 1974] Madhosingh, C.; Migicovski, B.B.; Wood, I.M. Inhibition of yeast hydroxymethylglutaryl-CoA reductase by a rat liver mitochondrial preperation (1974), FEBS Lett., 46, 20-22.
[Gilbert 1981] Gilbert, H.F.; Stewart, M.D. Inactivation of hydroxymethylglutaryl-CoA reductase from yeast by coenzyme A disulfide (1981), J. Biol. Chem., 256, 1782-1785.
[Sipat 1982] Sipat, A.P. Hydroxymethylglutaryl CoA reductase (NADPH) in the latex of Hevea brasiliensis (1982), Phytochemistry, 21, 2613-2618.
[Concepcion 1998] Concepcion, J.L.; Gonzalez-Pakanowska, D.; Urbina, J.A. 3-Hydroxy-3-methylglutaryl-CoA reductase in Trypanosoma (Schizotrypanum) cruzi: Subcellular localization and kinetic properties (1998), Arch. Biochem. Biophys., 352, 114-120.
[Li 2004] Li, S.; Friesen, J.A.; Fei, H.; Ding, X.; Borst, D.W. The lobster mandibular organ produces soluble and membrane-bound forms of 3-hydroxy-3-methylglutaryl-CoA reductase (2004), Biochem. J., 381, 831-840.
[Kondo 2003] Kondo, K.; Uritani, I.; Oba, K. Induction mechanism of 3-hydroxy-3-methylglutaryl-CoA reductase in potato tuber and sweet potato root tissues (2003), Biosci. Biotechnol. Biochem., 67, 1007-1017.
[Hurtado-Guerrrero 2002] Hurtado-Guerrrero, R.; Pena-Diaz, J.; Montalvetti, A.; Ruiz-Perez, L.M.; Gonzalez-Pacanowska, D. Kinetic properties and inhibition of Trypanosoma cruzi 3-hydroxy-3-methylglutaryl CoA reductase (2002), FEBS Lett., 510, 141-144.
[Shearer 2004] Shearer, A.G.; Hampton, R.Y. Structural control of endoplasmic reticulum-associated degradation: effect of chemical chaperones on 3-hydroxy-3-methylglutaryl-CoA reductase (2004), J. Biol. Chem., 279, 188-196.
[Ohto 2009] Ohto, C.; Muramatsu, M.; Obata, S.; Sakuradani, E.; Shimizu, S. Overexpression of the gene encoding HMG-CoA reductase in Saccharomyces cerevisiae for production of prenyl alcohols (2009), Appl. Microbiol. Biotechnol., 82, 837-845.
[Vaupotic 2008] Vaupotic, T.; Veranic, P.; Petrovic, U.; Gunde-Cimerman, N.; Plemenitas, A. HMG-CoA reductase is regulated by environmental salinity and its activity is essential for halotolerance in halophilic fungi (2008), Stud. Mycol., 61, 61-66.
[Chen 2012] Chen, X.; Wang, X.; Li, Z.; Kong, L.; Liu, G.; Fu, J.; Wang, A. Molecular cloning, tissue expression and protein structure prediction of the porcine 3-hydroxy-3-methylglutaryl-coenzyme A reductase (HMGR) gene (2012), Gene, 495, 170-177.
[Campos 2014] Campos, N.; Arro, M.; Ferrer, A.; Boronat, A. Determination of 3-hydroxy-3-methylglutaryl CoA reductase activity in plants (2014), Methods Mol. Biol., 1153, 21-40.
[Dinesh 2014] Dinesh, N.; Pallerla, D.S.R.; Kaur, P.K.; Babu, N.K.; Singh, S. Exploring Leishmania donovani 3-hydroxy-3-methylglutaryl coenzyme A reductase (HMGR) as a potential drug target by biochemical, biophysical and inhibition studies (2014), Microb. Pathog., 66, 14-23.
[Zhang 2020] Zhang, M.; Liu, H.; Wang, Q.; Liu, S.; Zhang, Y. The 3-hydroxy-3-methylglutaryl-coenzyme A reductase 5 gene from Malus domestica enhances oxidative stress tolerance in Arabidopsis thaliana (2020), Plant Physiol. Biochem., 146, 269-277 .